Organism: Homo sapiens

Regulation collected from pathway and interaction resources:
- RAF1 (RAF proto-oncogene serine/threonine-protein kinase) activates [this gene product] [ACSN, BEL-Large-Corpus, CancerCellMap, Cui2007, DIP, HINT, HPRD, HPRD-phos, IntAct, KEGG, KEGG-MEDICUS, Lit-BM-17, NCI-PID, NetPath, PhosphoNetworks, PhosphoPoint, PhosphoSite, REACH, RLIMS-P, SIGNOR, SPIKE, SignaLink3, Wang, dbPTM, iPTMnet, phosphoELM; PMID 7565670, 9069260, 9677429, 1326789, 17724343, 23934108, 10757792, 14724641, 15485920, 15866172, 16093354, 18556463, 19197339, 20212043, 21336309, 24746704, 25155755, 26496610, 27703006, 32707033, 34407391, 35271311, 38331211, 7527398, 8248196, 8413257, 8621729, 9311917, 9733801, 10409742, 11684694, 18691976, 7731720, 8157000, 8394352, 11604401, 17979178, 10567369, 12594221, 15175348, 15466476, 17192257, 7624324, 7873542, 7936666, 8039496, 8131746, 9351825, 94178255, 10958680, 19058874, 10677502, 10327068, 10359597, 10969079, 10976102, 11042690, 11136732, 11948406, 11948414, 12695496, 12750173, 12876277, 12907640, 12920017, 1330321, 15342917, 15466214, 16129686, 16407412, 18799465, 19219045, 19541618, 23728975, 27169363, 32471307, 7898932, 7992057, 8090753, 8223433, 8503013, 8607979, 8933152, 9032297, 17053865, 18337766, 11242034, 18988627, 21071413, 23331499]
- BRAF (Serine/threonine-protein kinase B-raf) activates [this gene product] [Cui2007, DIP, HINT, HPRD, InnateDB, IntAct, KEGG, KEGG-MEDICUS, Lit-BM-17, NCI-PID, PhosphoSite, REACH, RLIMS-P, SIGNOR, SPIKE, SignaLink3, Sparser, Wang, iPTMnet, phosphoELM; PMID 23934108, 25437913, 15485920, 16810323, 19371126, 20212043, 24746704, 25155755, 25600339, 26496610, 31015455, 31581174, 31988522, 32707033, 33961781, 34470822, 35078985, 35271311, 37516774, 8621729, 9733801, 7731720, 8157000, 8394352, 35512704, 15175348, 15466476, 7624324, 7873542, 7936666, 8039496, 8131746, 94178255, 16888650, 17979178, 18332145, 10976102, 14970219, 15342917, 16135787, 16255777, 17563371, 18567582, 19541618, 7706312, 7935374, 8413257, 9560161, 18039929, 18988627, 21071413, 23331499, 7835430]
- MAPK1 (Mitogen-activated protein kinase 1) activates or inhibits [this gene product] [CancerCellMap, HINT, HPRD, HPRD-phos, IntAct, KEGG, Lit-BM-17, NCI-PID, NetPath, PhosphoNetworks, PhosphoPoint, PhosphoSite, REACH, RLIMS-P, Reactome, SIGNOR, SPIKE, Sparser, Wang, iPTMnet, phosphoELM; PMID 11251083, 12644307, 8226933, 10757792, 11134045, 11266467, 11279118, 11352917, 11741894, 11823456, 12594221, 12697810, 12788955, 17255949, 21675959, 23241949, 27884160, 8157000, 10567369, 9351825, 19058874, 21336309, 24623782, 8670897, 14993270, 17254543, 17928366, 19219045, 19541618, 8013650]
- MAP3K8 (Mitogen-activated protein kinase kinase kinase 8) activates [this gene product] [BioGRID, Cui2007, HINT, HPRD, KEGG, Macrophage, NCI-PID, PhosphoNetworks, PhosphoPoint, PhosphoSite, Reactome, SIGNOR, SPIKE, SignaLink3, Wang, iPTMnet, phosphoELM; PMID 8631303, 12832462, 16291755, 15175348, 15466476, 17192257, 7624324, 7731720, 7873542, 7936666, 8039496, 8131746, 8157000, 8394352, 8621729, 94178255, 17906627, 11042690, 11279135, 12506122, 17101779, 24681949, 33808483, 33953400, 34470822, 7731726, 18187448, 23331499]
- PAK1 (Serine/threonine-protein kinase PAK 1) activates [this gene product] [Cui2007, HPRD, HPRD-phos, InnateDB, KEGG, NCI-PID, PhosphoPoint, PhosphoSite, REACH, RLIMS-P, SIGNOR, SPIKE, SignaLink3, Sparser, Wang, iPTMnet, phosphoELM; PMID 9351825, 12876277, 16129686, 7873542, 14993270, 27169363, 27542844, 28225038, 31416844, 33789117, 9416003, 11316611, 11435472, 18593598, 18668521, 18940914, 19595712, 21248166, 21371233, 22105362, 22981863, 23162738, 23701950, 24529727, 25794709, 29551131, 23331499]
- ARAF (Serine/threonine-protein kinase A-Raf) activates [this gene product] [CancerCellMap, Cui2007, HINT, HPRD, KEGG, KEGG-MEDICUS, PhosphoPoint, PhosphoSite, SIGNOR, SPIKE, Wang, iPTMnet, phosphoELM; PMID 8621729, 24114843, 24746704, 26496610, 32707033, 35271311, 7731720, 8157000, 8394352, 15175348, 15466476, 7624324, 7873542, 7936666, 8039496, 8131746, 94178255, 18039929]
- MAPK3 (Mitogen-activated protein kinase 3) activates [this gene product] [CancerCellMap, ELM, HINT, HPRD, InnateDB, LMPID, Lit-BM-17, NCI-PID, NetPath, PhosphoPoint, PhosphoSite, RLIMS-P, Reactome, SPIKE, Wang, iPTMnet, phosphoELM; PMID 12644307, 8226933, 11104681, 11134045, 9925641, 19197339, 34497368, 8626767, 9006895, 10748187, 19058874, 9733512, 19219045, 19541618, 25971971, 8013650]
- KSR1 (Kinase suppressor of Ras 1) activates [this gene product] [ACSN, BioGRID, HINT, HPRD, InnateDB, NCI-PID, Wang; PMID 17613518, 15090600, 26496610, 27086506, 32707033, 35271311, 11741534, 11940661, 15520859, 18332145, 1330321, 19541618, 7992057, 8248196, 8503013]
- MAP3K11 (Mitogen-activated protein kinase kinase kinase 11) acts on [this gene product] [ACSN; PMID 11274345, 11777939, 12040186, 12738796, 14585353, 15574420, 17496910, 18000759, 18855897, 19151919, 19568798, 21614932]
- RAC1 (Ras-related C3 botulinum toxin substrate 1) activates [this gene product] [ACSN, Wang; PMID 11274345, 11777939, 12040186, 12738796, 14585353, 15574420, 17496910, 18000759, 18855897, 19151919, 19568798, 21614932]
- PDPK1 (3-phosphoinositide-dependent protein kinase 1) activates [this gene product] [PhosphoSite, REACH, RLIMS-P, SIGNOR, iPTMnet, phosphoELM; PMID 15175348, 15466476, 7624324, 7731720, 8039496, 8131746, 8157000, 8394352, 8621729, 94178255]
- CDK5 (Cyclin-dependent kinase 5) activates (majority of sources) or inhibits [this gene product] [Cui2007, HPRD, HPRD-phos, PhosphoPoint, PhosphoSite, SIGNOR, Wang, iPTMnet, phosphoELM; PMID 11684694, 18691976, 15665076, 8157000, 10567369, 12609978, 25971971, 8114697]
- [this gene product] ([this gene product]) activates [this gene product] [CancerCellMap, HINT, HPRD, NetPath, PhosphoSite, SIGNOR, SPIKE, iPTMnet; PMID 8226933, 22245778, 27496137, 33603979, 12697810, 9733512, 8670897]
- MAP3K1 (Mitogen-activated protein kinase kinase kinase 1) activates [this gene product] [Cui2007, HINT, InnateDB, KEGG, NCI-PID, NetPath, SIGNOR, SPIKE, Wang, iPTMnet, phosphoELM; PMID 10969079, 12456688, 17110930, 8019005, 8385802, 12048245, 8131746]
- PPP2CA (Serine/threonine-protein phosphatase 2A catalytic subunit alpha isoform) inhibits [this gene product] [ACSN, DEPOD, KEGG, SIGNOR, Wang; PMID 10995457, 16680151, 18039929, 18042541, 18588945, 1716348, 20626350]
- FOS (Protein c-Fos) acts on [this gene product] [ACSN; PMID 11274345, 12738796, 16393692, 17439715, 18039929, 8545107]
- PDK1 ([Pyruvate dehydrogenase (acetyl-transferring)] kinase isozyme 1, mitochondrial) acts on [this gene product] [HPRD, PhosphoSite, phosphoELM; PMID 15175348, 15466476, 17192257, 7624324, 8039496, 8131746]
- PPP2CB (Serine/threonine-protein phosphatase 2A catalytic subunit beta isoform) acts on [this gene product] [ACSN, DEPOD; PMID 10995457, 16680151, 18039929, 18042541, 18588945, 1716348]
- SHOC2 (Leucine-rich repeat protein SHOC-2) acts on [this gene product] [ACSN; PMID 11023813, 11226259, 17496910, 19289794, 19541618, 19565474]
- CDK1 (Cyclin-dependent kinase 1) inhibits [this gene product] [HPRD, NetworKIN, PhosphoSite, RLIMS-P, Reactome, SIGNOR, iPTMnet, phosphoELM; PMID 11684694, 12609978, 17570479, 25971971, 8114697]
- IQGAP1 (Ras GTPase-activating-like protein IQGAP1) activates [this gene product] [NCI-PID, Wang; PMID 14970219, 16135787, 17563371, 18567582, 7731720]
- KSR2 (Kinase suppressor of Ras 2) acts on [this gene product] [HINT, HPRD, InnateDB, iPTMnet; PMID 12975377, 27086506, 32707033, 33961781, 37919548]
- MAPK14 (Mitogen-activated protein kinase 14) activates [this gene product] [ACSN, CancerCellMap, Cui2007, HPRD, NetPath, PhosphoPoint, SPIKE, Wang; PMID 11274345, 12738796, 15187187, 18039929, 12697810]
- LAMTOR3 (Ragulator complex protein LAMTOR3) activates [this gene product] [HPRD, KEGG, Lit-BM-17, SIGNOR, SignaLink3, Wang; PMID 9733512, 11266467, 15547943, 23331499]
- MAPK11 (Mitogen-activated protein kinase 11) acts on [this gene product] [ACSN; PMID 11274345, 12738796, 15187187, 18039929]
- MAPK12 (Mitogen-activated protein kinase 12) acts on [this gene product] [ACSN; PMID 11274345, 12738796, 15187187, 18039929]
- MAPK13 (Mitogen-activated protein kinase 13) acts on [this gene product] [ACSN; PMID 11274345, 12738796, 15187187, 18039929]
- TRAF2 (TNF receptor-associated factor 2) activates [this gene product] [ACSN, Cui2007, Wang; PMID 11274345, 12738796, 18855897, 21614932]
- YWHAG (14-3-3 protein gamma) activates [this gene product] [HINT, Wang; PMID 32707033, 33961781, 35271311, 36931259]
- YWHAH (14-3-3 protein eta) activates [this gene product] [HINT, Wang; PMID 32707033, 33961781, 35271311, 36931259]
- MAP2K2 (Dual specificity mitogen-activated protein kinase kinase 2) activates [this gene product] [Cui2007, HINT, Wang; PMID 32707033, 33961781, 35271311]
- PEBP1 (Phosphatidylethanolamine-binding protein 1) activates [this gene product] [CancerCellMap, HPRD, NetPath, SignaLink3; PMID 10757792, 10490027, 23331499]
- YWHAB (14-3-3 protein beta/alpha) activates [this gene product] [HINT, Wang; PMID 24255178, 32707033, 35271311]
- YWHAQ (14-3-3 protein theta) activates [this gene product] [HINT, Wang; PMID 32707033, 35271311, 36931259]
- ZHX2 (Zinc fingers and homeoboxes protein 2) acts on [this gene product] [SPIKE, dbPTM; PMID 17979178, 17192257, 8131746]
- EGFR (Epidermal growth factor receptor) activates [this gene product] [CancerCellMap, Cui2007, HPRD, NetPath, SPIKE, Wang; PMID 12556561, 15531749]
- GIT1 (ARF GTPase-activating protein GIT1) activates [this gene product] [REACH, SIGNOR; PMID 25794709, 23325602]
- MAP3K2 (Mitogen-activated protein kinase kinase kinase 2) activates [this gene product] [SIGNOR, SignaLink3; PMID 11343802, 23331499]
- MOS (Proto-oncogene serine/threonine-protein kinase mos) activates [this gene product] [Cui2007, REACH, SIGNOR, Wang, iPTMnet; PMID 10561505, 7731726]
- TRIB1 (Tribbles homolog 1) acts on [this gene product] [HPRD, PhosphoPoint, SPIKE; PMID 15299019, 17145710]
- TRIB3 (Tribbles homolog 3) acts on [this gene product] [PhosphoPoint, SPIKE; PMID 15299019, 17145710]
- WDR83 (WD repeat domain-containing protein 83) activates [this gene product] [SIGNOR, SignaLink3; PMID 15118098, 23331499]
- CDK5+CDK5R1 complex inhibits [this gene product] [SIGNOR; PMID 11684694]
- GSK3B (Glycogen synthase kinase-3 beta) activates [this gene product] [KEGG, NetworKIN; PMID 17570479]
- MAP3K21 (Mitogen-activated protein kinase kinase kinase 21) activates [this gene product] [SIGNOR, iPTMnet; PMID 23319808]
- PLK3 (Serine/threonine-protein kinase PLK3) acts on [this gene product] [HPRD, PhosphoPoint; PMID 15021912]
- PRKCD (Protein kinase C delta type) activates [this gene product] [KEGG, NCI-PID, Wang; PMID 10330161]
- PRKCI (Protein kinase C iota type) acts on [this gene product] [HPRD, PhosphoPoint; PMID 10848576]
- PRKCZ (Protein kinase C zeta type) acts on [this gene product] [HPRD, PhosphoPoint; PMID 11535599]
- RPS6KA2 (Ribosomal protein S6 kinase alpha-2) acts on [this gene product] [HPRD, PhosphoPoint; PMID 8939914]
- RPS6KA4 (Ribosomal protein S6 kinase alpha-4) acts on [this gene product] [HPRD, PhosphoPoint; PMID 10806207]
- SHH (Sonic hedgehog protein) activates [this gene product] [NCI-PID, Wang; PMID 16424016]
- SRC (Proto-oncogene tyrosine-protein kinase Src) activates [this gene product] [Cui2007, REACH, RLIMS-P, Sparser, Wang; PMID 12876277]
- Signalling regulators without a cited paper, each activates [this gene product]: ARRB1, GNAQ, MTG1, NR1I3, PIK3CA, PTPN11 [Cui2007, Wang]; CSF1, CSF2, CXCL12, DCC, EFNB1, EFNB2, EFNB3, EPHB1, ERBB2, ERBB3, FGF13, GAB1, GAB2, GCG, GRB2, IL2, IL2RA, IL2RB, IL2RG, JAK1, JAK3, LCK, NRG1, NTN1, PAK2, PAK5, PAK6, PIK3CG, PIK3R1, PIK3R2, PIK3R5, SFN, SHC1, SHC2, SHC3, SNRPE, SOS1, TAB1, YWHAE, YWHAZ [Wang]; MAP3K7 [Cui2007, KEGG, Wang]; MAP3K7+TAB2+TRAF6 [KEGG-MEDICUS]; NR2C2, PRKACA [KEGG]; PAK3 [Wang, iPTMnet]; PAK4 [KEGG, Wang]
- Signalling regulators without a cited paper, each acts on [this gene product]: CDK10, CDK11B, CDK12, CDK13, CDK16, CDK17, CDK18, CDK19, CDK2, CDK20, CDK3, CDK4, CDK6, CDK7, CDK8, CDK9 [HPRD, PhosphoSite, phosphoELM]; CHEK1, PLK1 [PhosphoSite, iPTMnet]
- Signalling regulators without a cited paper, each inhibits [this gene product]: CDK5R1, PPP2R1A, PPP2R2B [Wang]; MAPK8, PRKCB [Cui2007, Wang]
- AR (Androgen receptor) regulates transcription of [this gene product] [HTRIdb; PMID 20610535]
- FOXP3 (Forkhead box protein P3) regulates transcription of [this gene product] [HTRIdb; PMID 20554955]
- NR1I2 (Nuclear receptor subfamily 1 group I member 2) induces transcription of [this gene product] [HTRI, HTRIdb, DoRothEA confidence D; PMID 19129222]
- hsa-miR-424-5p targets the mRNA of [this gene product] [miRTarBase, miRecords; PMID 20065103, 21179471]
- hsa-miR-449 targets the mRNA of [this gene product] [miRTarBase; PMID 24960059, 26609480]
- hsa-miR-181a-5p targets the mRNA of [this gene product] [miRTarBase; PMID 23911747]
- hsa-miR-181b-5p targets the mRNA of [this gene product] [miRTarBase; PMID 23645289]
- hsa-miR-204-5p targets the mRNA of [this gene product] [miRTarBase; PMID 24960059]
- hsa-miR-211 targets the mRNA of [this gene product] [miRTarBase; PMID 24960059]
- hsa-miR-34a targets the mRNA of [this gene product] [miRTarBase, miRecords; PMID 20299489]
- hsa-miR-34b-3p targets the mRNA of [this gene product] [miRTarBase; PMID 24960059]
- hsa-miR-34c-5p targets the mRNA of [this gene product] [miRTarBase; PMID 24960059]
- hsa-miR-448 targets the mRNA of [this gene product] [miRTarBase; PMID 24960059]
- hsa-miR-494-3p targets the mRNA of [this gene product] [miRTarBase; PMID 24960059]
- hsa-miR-497 targets the mRNA of [this gene product] [miRTarBase; PMID 23092882]
- Small molecules without a cited paper, each acts on [this gene product]: 10288191, 11167602, 11707110, 16222096, 216239, 3062316, 3081361, 3385, 42611257, 44462760, 50922675, 56649450, 57379345, 60838 [CancerDrugsDB]
- Phosphorylation at Thr55 by CHEK1 [PhosphoSite]
- Phosphorylation at Ser218 by RAF1 [BEL-Large-Corpus, HPRD, KEA, NCI-PID, PhosphoSite, REACH, RLIMS-P, SIGNOR, dbPTM, phosphoELM; PMID 10409742, 7731720, 8157000, 8394352, 8621729, 15466476, 7624324, 7873542, 7936666, 8131746, 94178255, 10327068, 10359597, 10567369, 10969079, 10976102, 11042690, 11136732, 11948414, 12695496, 12750173, 12876277, 12907640, 12920017, 1330321, 15342917, 15466214, 16129686, 16407412, 18799465, 19219045, 19541618, 23728975, 7898932, 7992057, 8090753, 8223433, 8248196, 8503013, 8607979, 8933152, 9032297]; BRAF [HPRD, KEA, NCI-PID, PhosphoSite, REACH, RLIMS-P, SIGNOR, Sparser, phosphoELM; PMID 15466476, 7624324, 7731720, 7873542, 7936666, 8131746, 8157000, 8394352, 8621729, 94178255, 10976102, 14970219, 15342917, 16135787, 16255777, 17563371, 18567582, 19541618, 7706312, 7935374, 9560161]; MAP3K8 [HPRD, KEA, NCI-PID, PhosphoSite, Reactome, SIGNOR, phosphoELM; PMID 15466476, 7624324, 7731720, 7873542, 7936666, 8131746, 8157000, 8394352, 8621729, 94178255, 8631303]; ARAF [HPRD, KEA, PhosphoSite, SIGNOR, phosphoELM; PMID 15466476, 7624324, 7731720, 7873542, 7936666, 8131746, 8157000, 8394352, 8621729, 94178255]; MAP3K1 [NCI-PID, SIGNOR; PMID 12048245, 8131746]; ZHX2 [dbPTM; PMID 8131746]; MOS [PhosphoSite, REACH; PMID 10561505]; MAP3K21 [SIGNOR; PMID 23319808]; PLK1 [PhosphoSite]
- Phosphorylation at Ser222 by RAF1 [HPRD, KEA, NCI-PID, PhosphoSite, REACH, RLIMS-P, SIGNOR, dbPTM, phosphoELM; PMID 15175348, 15466476, 17192257, 7624324, 7731720, 8039496, 8131746, 8157000, 8394352, 8621729, 94178255, 10327068, 10359597, 10567369, 10969079, 10976102, 11136732, 11948414, 12750173, 12876277, 12920017, 1330321, 15342917, 15466214, 16129686, 16407412, 18799465, 19219045, 19541618, 23728975, 27169363, 32471307, 7898932, 7992057, 8223433, 8248196, 8503013, 8607979, 8933152, 9032297]; BRAF [HPRD, KEA, NCI-PID, PhosphoSite, REACH, SIGNOR, Sparser, phosphoELM; PMID 15175348, 15466476, 7624324, 7731720, 8039496, 8131746, 8157000, 8394352, 8621729, 94178255, 10976102, 14970219, 15342917, 16135787, 16255777, 17563371, 18567582, 19541618, 7706312, 7935374, 8413257, 9560161]; MAP3K8 [HPRD, KEA, NCI-PID, PhosphoSite, Reactome, SIGNOR, phosphoELM; PMID 15175348, 15466476, 17192257, 7624324, 7731720, 8039496, 8131746, 8157000, 8394352, 8621729, 94178255, 8631303]; PDPK1 [KEA, PhosphoSite, REACH, RLIMS-P, SIGNOR, phosphoELM; PMID 15175348, 15466476, 7624324, 7731720, 8039496, 8131746, 8157000, 8394352, 8621729, 94178255]; ARAF [HPRD, KEA, PhosphoSite, SIGNOR, phosphoELM; PMID 15175348, 15466476, 7624324, 7731720, 8039496, 8131746, 8157000, 8394352, 8621729, 94178255]; PDK1 [HPRD, KEA, PhosphoSite, phosphoELM; PMID 15175348, 15466476, 17192257, 7624324, 8039496, 8131746]; ZHX2 [dbPTM; PMID 17192257, 8131746]; MOS [PhosphoSite, REACH, SIGNOR; PMID 10561505, 7731726]; MAP3K1 [NCI-PID, SIGNOR; PMID 12048245, 8131746]; MAP3K21 [SIGNOR; PMID 23319808]; PLK1 [PhosphoSite]
- Phosphorylation at Ser244 by MAP3K8 [SIGNOR; PMID 8131746]
- Phosphorylation at Ser248 by MAP3K8 [SIGNOR; PMID 8131746]; BRAF [SIGNOR; PMID 8413257]
- Phosphorylation at Ser252 by BRAF [SIGNOR; PMID 8413257]
- Phosphorylation at Thr286 by CDK1 [HPRD, KEA, PhosphoSite, RLIMS-P, Reactome, SIGNOR, phosphoELM; PMID 11684694, 12609978, 25971971, 8114697]; CDK5 [HPRD, KEA, PhosphoSite, SIGNOR, phosphoELM; PMID 11684694, 18691976, 15665076, 8157000]; CDK5R1 [HPRD, KEA, PhosphoSite, SIGNOR, phosphoELM; PMID 11684694, 18691976, 15665076, 8157000]; RAF1 [HPRD, KEA, NCI-PID, PhosphoSite, phosphoELM; PMID 11684694, 18691976, 8157000]; MAPK1 [PhosphoNetworks, PhosphoSite]; MAPK3 [PhosphoSite]; CDK2 [HPRD, PhosphoSite, phosphoELM]; CDK3 [HPRD, PhosphoSite, phosphoELM]; CDK10 [HPRD, PhosphoSite, phosphoELM]; CDK4 [HPRD, PhosphoSite, phosphoELM]; CDK6 [HPRD, PhosphoSite, phosphoELM]; CDK7 [HPRD, PhosphoSite, phosphoELM]; CDK8 [HPRD, PhosphoSite, phosphoELM]; CDK19 [HPRD, PhosphoSite, phosphoELM]; CDK11B [HPRD, PhosphoSite, phosphoELM]; CDK9 [HPRD, PhosphoSite, phosphoELM]; CDK13 [HPRD, PhosphoSite, phosphoELM]; CDK12 [HPRD, PhosphoSite, phosphoELM]; CDK16 [HPRD, PhosphoSite, phosphoELM]; CDK17 [HPRD, PhosphoSite, phosphoELM]; CDK18 [HPRD, PhosphoSite, phosphoELM]; CDK20 [HPRD, PhosphoSite, phosphoELM]
- Phosphorylation at Thr292 by MAPK1 [HPRD, KEA, NCI-PID, PhosphoNetworks, PhosphoSite, RLIMS-P, Reactome, SIGNOR, phosphoELM; PMID 12594221, 8157000, 10567369, 9351825, 14993270, 17928366, 19219045, 8013650]; RAF1 [HPRD, KEA, NCI-PID, PhosphoNetworks, PhosphoSite, phosphoELM; PMID 10567369, 12594221, 8157000, 9351825]; MAPK3 [HPRD, NCI-PID, PhosphoSite, RLIMS-P, Reactome, phosphoELM; PMID 19219045, 25971971, 8013650]; CDK1 [HPRD, PhosphoSite, RLIMS-P, Reactome, SIGNOR, phosphoELM; PMID 8114697]; MAP3K1 [KEA; PMID 8019005]; CDK5 [PhosphoSite]
- Phosphorylation at Ser298 by PAK1 [HPRD, KEA, NCI-PID, PhosphoSite, REACH, RLIMS-P, SIGNOR, Sparser, phosphoELM; PMID 9351825, 12876277, 16129686, 7873542, 11316611, 11435472, 18593598, 18668521, 18940914, 19595712, 21248166, 21371233, 22105362, 22981863, 23162738, 23701950, 24529727, 25794709, 27542844, 28225038, 29551131, 14993270]
- Phosphorylation at Ser299 by PAK1 [KEA; PMID 12876277, 7873542]
- Phosphorylation at Ser304 by [this gene product] [HPRD, KEA, SIGNOR; PMID 8226933]
- Phosphorylation at Thr386 by MAPK1 [HPRD, KEA, PhosphoNetworks, PhosphoSite, REACH, RLIMS-P, SIGNOR, Sparser, phosphoELM; PMID 10567369, 8157000, 17254543]; RAF1 [HPRD, KEA, NCI-PID, PhosphoSite, phosphoELM; PMID 18691976, 8157000, 10567369]
- Binding partners, no direction known: BIRC6 [HPRD, SPIKE; PMID 18329369]; CROT [KEGG, SPIKE; PMID 15169888]; WNK1 [SPIKE; PMID 20936779]

Intercellular roles and location: intracellular, receptor
NetPath pathways: Advanced glycation end-products (AGE/RAGE); B cell receptor (BCR); Corticotropin-releasing hormone (CRH); Epidermal growth factor receptor (EGFR); Fibroblast growth factor-1 (FGF1); Follicle-stimulating hormone (FSH); Gastrin; Inhibitor of differentiation (ID); Interleukin-1 (IL-1); Interleukin-11 (IL-11); Interleukin-2 (IL-2); Interleukin-3 (IL-3); Interleukin-6 (IL-6); Interleukin-7 (IL-7); Interleukin-9 (IL-9); Kit Receptor; Leptin; Oncostatin-M (OSM); Prolactin; Receptor activator of nuclear factor kappa-B ligand (RANKL); T Cell Receptor (TCR); Thymic stromal lymphopoietin (TSLP); Thyroid-stimulating hormone (TSH); Transforming growth factor beta (TGF-beta) receptor; Tumor necrosis factor (TNF) alpha
SignaLink pathways: Hedgehog; Receptor tyrosine kinase

Target: MAP2K1
Identifier: Q02750
Protein name: Dual specificity mitogen-activated protein kinase kinase 1